Ubiquinone synthesis in Homo sapiens
Subsystem of Human-GEM, a genome-scale metabolic model of Homo sapiens. It holds 10 reactions and 4 genes.

reaction | equation | compartment | EC | gene rule | PMID
MAR00041: Hydroxylation of 3-Decaprenyl-4-Hydroxybenzoate (NADH) | 3-decaprenyl-4-hydroxybenzoate + H+ + NADH + O2 -> 3,4-dihydroxy-5-all-trans-decaprenylbenzoate + H2O + NAD+ | mitochondria | - | - | 11051212
MAR00133: Ubiquinone Biosynthesis Monooxgenase Coq6 | 2-methoxy-6-(all-trans-decaprenyl)phenol + O2 -> H2O + 2-Decaprenyl-6-Methoxy-1,4-Benzoquinone | mitochondria | 1.14.15.- | COQ6 | 11051212, 1965190, 7380842
MAR00132: Ubiquinone Biosynthesis Methyltransferase Coq5 | SAM + 2-Decaprenyl-6-Methoxy-1,4-Benzoquinone -> H+ + SAH + 2-Decaprenyl-6-Methoxy-3-Methyl-1,4-Benzoquinone | mitochondria | - | - | 10777520, 1965190, 7380842
MAR00134: Ubiquinone Biosynthesis Coq7 | H+ + NADPH + O2 + 2-Decaprenyl-6-Methoxy-3-Methyl-1,4-Benzoquinone -> H2O + NADP+ + 2-Decaprenyl-5-Hydroxy-6-Methoxy-3-Methyl-1,4-Benzoquinone | mitochondria | 3.1.1.1 | COQ7 | 11051212, 1965190, 7380842
MAR00131: Methyltransferase Coq3 | SAM + 2-Decaprenyl-5-Hydroxy-6-Methoxy-3-Methyl-1,4-Benzoquinone -> H+ + SAH + ubiquinone | mitochondria | 2.1.1.- | COQ3 | 10777520, 11051212, 1965190, 7380842
MAR00135: P-coumaroyl-CoA formation | 4-coumarate + ATP + CoA -> 4-coumaroyl-CoA + AMP + PPi | mitochondria | 6.2.1.12 | - | 11583838, 12232327, 25681964
MAR00047: 4-hydroxybenzoyl-CoA formation | 4-coumaroyl-CoA + CoA + H2O + NAD+ -> 4-hydroxybenzoyl-CoA + acetyl-CoA + H+ + NADH | mitochondria | - | - | 11583838, 12232327, 25681964
MAR00048: 4-Hydroxybenzoate Formation | 4-hydroxybenzoyl-CoA + H2O -> 4-hydroxybenzoate + CoA + H+ | mitochondria | - | - | 11583838, 12232327, 25681964
MAR20218: 4-hydroxymandelate synthase | 4-hydroxyphenylpyruvate + O2 -> CO2 + (S)-4-hydroxymandelate | mitochondria | 1.13.11.46 | HPDL | 34471290
MAR20219: (S)-4-hydroxymandelate to 4-hydroxybenzoate (lumped) | H2O + 2 NAD+ + (S)-4-hydroxymandelate -> 4-hydroxybenzoate + CO2 + 2 H+ + 2 NADH | mitochondria | - | - | 34471290, 40634618